Ortholog: Myc proto-oncogene protein
KEGG ortholog K04377
Symbol: MYC

Pathways
* MAPK signaling pathway (map04010)
* ErbB signaling pathway (map04012)
* Cell cycle (map04110)
* PI3K-Akt signaling pathway (map04151)
* Cellular senescence (map04218)
* Wnt signaling pathway (map04310)
* TGF-beta signaling pathway (map04350)
* Hippo signaling pathway (map04390)
* Hippo signaling pathway - fly (map04391)
* Signaling pathways regulating pluripotency of stem cells (map04550)
* JAK-STAT signaling pathway (map04630)
* Thyroid hormone signaling pathway (map04919)
* Salmonella infection (map05132)
* Hepatitis C (map05160)
* Hepatitis B (map05161)
* Human cytomegalovirus infection (map05163)
* Human T-cell leukemia virus 1 infection (map05166)
* Kaposi sarcoma-associated herpesvirus infection (map05167)
* Epstein-Barr virus infection (map05169)
* Pathways in cancer (map05200)
* Transcriptional misregulation in cancer (map05202)
* Proteoglycans in cancer (map05205)
* MicroRNAs in cancer (map05206)
* Chemical carcinogenesis - receptor activation (map05207)
* Colorectal cancer (map05210)
* Endometrial cancer (map05213)
* Thyroid cancer (map05216)
* Bladder cancer (map05219)
* Chronic myeloid leukemia (map05220)
* Acute myeloid leukemia (map05221)
* Small cell lung cancer (map05222)
* Breast cancer (map05224)
* Hepatocellular carcinoma (map05225)
* Gastric cancer (map05226)
* Central carbon metabolism in cancer (map05230)

Diseases
* B-cell acute lymphoblastic leukemia (H00001)
* T-cell acute lymphoblastic leukemia (H00002)
* Burkitt lymphoma (H00008)
* Multiple myeloma (H00010)
* Small cell lung cancer (H00013)
* Oral cancer (H00016)
* Penile cancer (H00025)
* Ovarian cancer (H00027)
* Choriocarcinoma (H00028)
* Osteosarcoma (H00036)
* Kaposi sarcoma (H00041)
* Hepatocellular carcinoma (H00048)
* Laryngeal cancer (H00055)
* Mycosis fungoides (H01463)
* Tonsillar cancer (H01509)
* Fallopian tube cancer (H01554)
* Medulloblastoma (H01667)
* Diffuse large B-cell lymphoma, not otherwise specified (H02434)

Functional classification
* KEGG Orthology (KO) > Brite Hierarchies > Protein families: genetic information processing > Transcription factors
* KEGG Orthology (KO) > Brite Hierarchies > Protein families: genetic information processing > Messenger RNA biogenesis
* Transcription factors > Eukaryotic type > Basic helix-loop-helix/leucine zipper (bHLH-ZIP) > Cell cycle controlling factors, Myc
* Messenger RNA biogenesis > Eukaryotic type > mRNA surveillance and transport factors > Factors involved in mRNA localization > Factors that have mRNA localization signals

Genes in model organisms
* Homo sapiens (human): MYC
* Mus musculus (house mouse): Myc
* Drosophila melanogaster (fruit fly): Myc
* Rattus norvegicus (rat): Myc
* Danio rerio (zebrafish): myca, mycb

References
* Stanton LW et al. Nucleotide sequence comparison of normal and translocated murine c-myc genes. Nature 310:423-5 (1984) PMID:6462227
* Bellosta P et al. Myc interacts genetically with Tip48/Reptin and Tip49/Pontin to control growth and proliferation during Drosophila development. Proc Natl Acad Sci U S A 102:11799-804 (2005) doi:10.1073/pnas.0408945102
